Subunit: GLS2
Organism: Homo sapiens

Complexes listed under this subunit:
1. GLS2 x2 [PDB; PDB:4bqm, PDB:8szl, PDB:8t0z, PDB:5u0k]
2. Glutamate_byGLS2_and_SLC1A1: SLC1A1, GLS2 [CellChatDB, CellPhoneDB]
3. Glutamate_byGLS2_and_SLC1A2: SLC1A2, GLS2 [CellChatDB, CellPhoneDB]
4. Glutamate_byGLS2_and_SLC1A3: SLC1A3, GLS2 [CellChatDB, CellPhoneDB]
5. Glutamate_byGLS2_and_SLC1A6: SLC1A6, GLS2 [CellChatDB, CellPhoneDB]
6. Glutamate_byGLS2_and_SLC1A7: SLC1A7, GLS2 [CellChatDB, CellPhoneDB]
7. Glutamate_byGLS2_and_SLC17A6: SLC17A6, GLS2 [CellChatDB, CellPhoneDB]
8. Glutamate_byGLS2_and_SLC17A7: SLC17A7, GLS2 [CellChatDB, CellPhoneDB]
9. Glutamate_byGLS2_and_SLC17A8: SLC17A8, GLS2 [CellChatDB, CellPhoneDB]